COMPLEMENT signalling
Organism: Mus musculus
Source: CellChatDB v2

Ligand -> receptor pairs (+ joins subunits):
1. C3 -> C3ar1 (secreted signaling; KEGG: mmu04080)
2. C3 -> Cr2 (secreted signaling; PMID 16234578)
3. C3 -> Itgam+Itgb2 (secreted signaling; PMID 16234578)
4. C3 -> Itgax+Itgb2 (secreted signaling; PMID 16234578)
5. C4a -> C3ar1 (secreted signaling; PMID 16234578)
6. C4b -> Cr2 (secreted signaling; PMID 16234578)
7. Hc -> C5ar1 (secreted signaling; KEGG: mmu04080)

Ligand-side genes: C3 (Complement C3); C4a (Complement C4-A); C4b (Complement C4-B); Hc
Receptor genes: C3ar1 (C3a anaphylatoxin chemotactic receptor); C5ar1 (C5a anaphylatoxin chemotactic receptor 1); Cr2 (Complement receptor type 2); Itgam (Integrin alpha-M); Itgax (Integrin alpha-X); Itgb2 (Integrin beta-2)